Organism: Homo sapiens

Receptors in cell-cell communication lists:
- PPARG (Peroxisome proliferator-activated receptor gamma): listed by MetaLinksDB; metabolite activation; score 964

Ligand: (9E,11E)-Octadecadienoic acid